Dietary omega-3 intake for the treatment of morning headache: A randomized controlled trial
Dietary ω-3 intake for the treatment of morning headache: A randomized controlled trial. Marco Marchetti, et al. Front Neurol. 2022;13:987958. PMC9530603, F2

Possible signaling pathway for the connection between ω-3 and inflammation status in the morning headache development and symptoms.
